nitric oxide reductase (cytochrome c)
EC 1.7.2.5
Class: Oxidoreductases > Acting on other nitrogenous compounds as donors > With a cytochrome as acceptor
Systematic name: nitrous oxide:ferricytochrome-c oxidoreductase

[Reaction]
* nitrous oxide + 2 ferricytochrome c + H2O = 2 nitric oxide + 2 ferrocytochrome c + 2 H+

[Reactions in KEGG]
* 2 Nitric oxide + 2 Ferrocytochrome c + 2 H+ <=> Nitrous oxide + 2 Ferricytochrome c + H2O (R00294)

[Substrates]
* nitrous oxide; ferricytochrome c; H2O

[Products]
* nitric oxide; ferrocytochrome c; H+

[Pathways]
* Nitrogen metabolism (map00910)
* Metabolic pathways (map01100)
* Microbial metabolism in diverse environments (map01120)
* Nitrogen cycle (map01310)

[Comment]
* The enzyme from Pseudomonas aeruginosa contains a dinuclear centre comprising a non-heme iron centre and heme b3, plus heme c, heme b and calcium; the acceptor is cytochrome c551

[Orthologs]
* nitric oxide reductase subunit B (norB, K04561)

[History]
* EC 1.7.2.5 created 1992 as EC 1.7.99.7, transferred 2011 to EC 1.7.2.5

[References]
* Hendriks J et al. The active site of the bacterial nitric oxide reductase is a dinuclear iron center. Biochemistry 37:13102-9 (1998) PMID:9748316
* Hendriks J et al. From NO to OO: nitric oxide and dioxygen in bacterial respiration. J Bioenerg Biomembr 30:15-24 (1998) PMID:9623801
* Heiss B et al. Formation of the N-N bond from nitric oxide by a membrane-bound cytochrome bc complex of nitrate-respiring (denitrifying) Pseudomonas stutzeri. J Bacteriol 171:3288-97 (1989) PMID:2542222
* Cheesman MR et al. The MCD and EPR of the heme centers of nitric oxide reductase from Pseudomonas stutzeri: evidence that the enzyme is structurally related to the heme-copper oxidases. Biochemistry 37:3994-4000 (1998) PMID:9521721
* Kumita H et al. NO reduction by nitric-oxide reductase from denitrifying bacterium Pseudomonas aeruginosa: characterization of reaction intermediates that appear in the single  turnover cycle. J Biol Chem 279:55247-54 (2004) PMID:15504726
* Hino T et al. Structural basis of biological N2O generation by bacterial nitric oxide reductase. Science 330:1666-70 (2010) PMID:21109633
